Candidate Homo sapiens genes, from OCR of the figure and alias matching: EBI3, IL12RB2, JAK2, STAT1, STAT4

Caption: The structure of IL-35 and the activation of the JAK-STAT signaling pathway.
Paper: Interluekin-35 in Asthma and Its Potential as an Effective Therapeutic Agent. Peng Gao, et al. Mediators Inflamm. 2017;2017:5931865. PMC5434467, F1
Pathway figure: The structure of IL-35 and the activation of the JAK-STAT signaling pathway
